A compound

## Properties
- Formula: C20H24ClN3S
- Exact mass: 373.1379
- Mol weight: 373.94

Name of this compound: Prochlorperazine
KEGG compound C07403

## Comment
- Same as: D00493

## Cross-references
- CAS: 58-38-8
- PubChem: 9607
- PDB-CCD: P77[PDBj]
- NIKKAJI: J1.386B
